COL8A2
Organism: Homo sapiens
Protein name: Collagen alpha-2(VIII) chain

Receptors in cell-cell communication lists:
1. SLC4A11 (Solute carrier family 4 member 11): listed by CellTalkDB, ConnectomeDB2025, LIANA consensus, NicheNet v2; PMID 31691803
2. ITGA1+ITGB1: listed by CellPhoneDB (via LIANA), ICELLNET (via LIANA), LIANA consensus
3. ITGA10+ITGB1: listed by CellPhoneDB (via LIANA), ICELLNET (via LIANA), LIANA consensus
4. ITGA11+ITGB1: listed by CellPhoneDB (via LIANA), ICELLNET (via LIANA), LIANA consensus
5. ITGA2+ITGB1: listed by CellPhoneDB (via LIANA), ICELLNET (via LIANA), LIANA consensus
6. DDR1 (Epithelial discoidin domain-containing receptor 1): listed by Cellinker (via LIANA), NicheNet v2
7. ITGB1 (Integrin beta-1): listed by ConnectomeDB2025, NicheNet v2; PMID 39732719
8. ITGB1+ITGA1: listed by CellPhoneDB v5, ICELLNET v2; Adhesion by Collagen/Integrin; adhesion-adhesion; ECM interaction: COL; PMID 15147720, 26857815, 16988024, 21421911
9. ITGB1+ITGA10: listed by CellPhoneDB v5, ICELLNET v2; Adhesion by Collagen/Integrin; adhesion-adhesion; ECM interaction: COL; PMID 15147720, 26857815, 16988024, 21421911
10. ITGB1+ITGA11: listed by CellPhoneDB v5, ICELLNET v2; Adhesion by Collagen/Integrin; adhesion-adhesion; ECM interaction: COL; PMID 15147720, 26857815, 16988024, 21421911
11. ITGB1+ITGA2: listed by CellPhoneDB v5, ICELLNET v2; Adhesion by Collagen/Integrin; adhesion-adhesion; ECM interaction: COL; PMID 15147720, 26857815, 16988024, 21421911
12. ITGA1 (Integrin alpha-1): listed by NicheNet v2
13. ITGA10 (Integrin alpha-10): listed by NicheNet v2
14. ITGA11 (Integrin alpha-11): listed by NicheNet v2
15. ITGA2 (Integrin alpha-2): listed by NicheNet v2